CellML model: A Model of Activation and Desensitisation of G-Protein Coupled Receptors

Publication: PMID 10504286

This model is coded in terms of reaction elements. A number of values are missing. Unit consistency is poor and an attempt to rebuild the model using the differential equations defined in the paper was unsuccessful due to a lack of required information in the paper.
Signalling through G-protein coupled receptors is one of the most common and most important methods of transmitting information to the inside of cells. Many mathematical models have been published to describe this type of signal transduction, but the kinetic model described by Riccobene, Omann and Linderman (1999) is unique in that it includes the dynamics of G-protein activation and desensitisation, in addition to considering active and inactive receptor states (see below). The model was used to predict how different ligands would affect the nature of the signal transduction response.
The complete original paper reference is cited below:
Modeling Activation and Desensitisation of G-Protein Coupled Receptors Provides Insight into Ligand Efficacy, Todd A. Riccobene, Geneva M. Omann and Jennifer J. Linderman, 1999 Journal of Theoretical Biology , 200, 207-222. (A PDF version of the article is available for Journal Members on the Journal of Theoretical Biology website.) PubMed ID: 10504286
The raw CellML description of the model can be downloaded in various formats as described in

Component Inactive_receptor
  values: Inactive_receptor = 1 micromolar
  d(Inactive_receptor)/dtime = delta_Inactive_receptor_rxn4 + delta_Inactive_receptor_rxn6
Component Ligand
  values: Ligand = 1e-09 molar
  d(Ligand)/dtime = delta_Ligand_rxn0 + delta_Ligand_rxn4 + delta_Ligand_rxn5
Component Active_receptor
  values: Active_receptor = 1 micromolar
  d(Active_receptor)/dtime = delta_Active_receptor_rxn6 + delta_Active_receptor_rxn5
Component Inactive_receptor_ligand_complex
  values: Inactive_receptor_ligand_complex = 1 micromolar
  d(Inactive_receptor_ligand_complex)/dtime = delta_Inactive_receptor_ligand_complex_rxn4 + delta_Inactive_receptor_ligand_complex_rxn7
Component Active_receptor_ligand_complex
  values: Active_receptor_ligand_complex = 1 micromolar
  d(Active_receptor_ligand_complex)/dtime = delta_Active_receptor_ligand_complex_rxn5 + delta_Active_receptor_ligand_complex_rxn7 + delta_Active_receptor_ligand_complex_rxn1
Component Inactive_G_protein
  values: Inactive_G_protein = 1 micromolar
  d(Inactive_G_protein)/dtime = delta_Inactive_G_protein_rxn3 + delta_Inactive_G_protein_rxn2 + delta_Inactive_G_protein_rxn8
Component Active_G_protein
  values: Active_G_protein = 1 micromolar
  d(Active_G_protein)/dtime = delta_Active_G_protein_rxn2 + delta_Active_G_protein_rxn8 + delta_Active_G_protein_rxn3
Component Desensitised_receptor
  values: Desensitised_receptor = 1 micromolar
  d(Desensitised_receptor)/dtime = delta_Desensitised_receptor_rxn0
Component Desensitised_receptor_ligand_complex
  values: Desensitised_receptor_ligand_complex = 1 micromolar
  d(Desensitised_receptor_ligand_complex)/dtime = delta_Desensitised_receptor_ligand_complex_rxn0 + delta_Desensitised_receptor_ligand_complex_rxn1
Component reaction0
  values: k0 = 8.4e+07 second order rate constant, k0_ = 0.0046 first order rate constant
  rate = k0 * Ligand * Desensitised_receptor + -k0_ * Desensitised_receptor_ligand_complex
  reaction: Ligand (reactant), Desensitised_receptor (reactant), Desensitised_receptor_ligand_complex (product), rate (rate)
Component reaction1
  values: k1 = 0.01 first order rate constant
  rate = k1 * Active_receptor_ligand_complex
  reaction: Active_receptor_ligand_complex (reactant), Desensitised_receptor_ligand_complex (product), rate (rate)
Component reaction2
  values: k2 = 1e-07 first order rate constant
  rate = k2 * Inactive_G_protein
  reaction: Active_receptor_ligand_complex (catalyst), Inactive_G_protein (reactant), Active_G_protein (product), rate (rate)
Component reaction3
  values: k3 = 0.2 first order rate constant
  rate = k3 * Active_G_protein
  reaction: Active_G_protein (reactant), Inactive_G_protein (product), rate (rate)
Component reaction4
  values: k4 = 8.4e+07 second order rate constant, k4_ = 0.37 first order rate constant
  rate = k4 * Inactive_receptor * Ligand + -k4_ * Inactive_receptor_ligand_complex
  reaction: Inactive_receptor (reactant), Ligand (reactant), Inactive_receptor_ligand_complex (product), rate (rate)
Component reaction5
  values: k5 = 8.4e+10 second order rate constant, k5_ = 0.37 first order rate constant, alpha = 1000
  rate = alpha * k5 * Active_receptor * Ligand + -k5_ * Active_receptor_ligand_complex
  reaction: Active_receptor (reactant), Ligand (reactant), Active_receptor_ligand_complex (product), rate (rate)
Component reaction6
  values: k6 = 10 first order rate constant, k6_ = 100000 first order rate constant
  rate = k6 * Inactive_receptor + -k6_ * Active_receptor
  reaction: Inactive_receptor (reactant), Active_receptor (product), rate (rate)
Component reaction7
  values: k7 = 10 first order rate constant, k7_ = 100000 first order rate constant
  rate = alpha * k7 * Inactive_receptor_ligand_complex + -k7_ * Active_receptor_ligand_complex
  reaction: Inactive_receptor_ligand_complex (reactant), Active_receptor_ligand_complex (product), rate (rate)
Component reaction8
  values: k8 = 1e-07 first order rate constant
  rate = k8 * Inactive_G_protein
  reaction: Active_receptor (catalyst), Inactive_G_protein (reactant), Active_G_protein (product), rate (rate)